# ent-cassa-12,15-diene synthase
KEGG ortholog K14036
Symbol: KSL7, DTC1
EC: 4.2.3.28

Reactions catalysed:
ent-Copalyl diphosphate <=> ent-Cassa-12,15-diene + Diphosphate (R09119)

Pathways:
Diterpenoid biosynthesis (map00904)
Biosynthesis of secondary metabolites (map01110)

Functional classification:
Enzymes > 4. Lyases > 4.2  Carbon-oxygen lyases > 4.2.3  Acting on phosphates > 4.2.3.28  ent-cassa-12,15-diene synthase

Genes in model organisms:
Oryza sativa japonica (Japanese rice): DTC1

Cross-references:
GO: 0034277

References:
Cho EM et al. Molecular cloning and characterization of a cDNA encoding ent-cassa-12,15-diene synthase, a putative diterpenoid phytoalexin biosynthetic enzyme, from suspension-cultured rice cells treated with a chitin elicitor. Plant J 37:1-8 (2004) doi:10.1046/j.1365-313X.2003.01926.x
